Ortholog: microRNA 24
KEGG ortholog K17128
Symbol: MIR24

[Functional classification]
KEGG Orthology (KO) > Brite Hierarchies > Protein families: signaling and cellular processes > Exosome
KEGG Orthology (KO) > Brite Hierarchies > RNA family > Non-coding RNAs
Exosome > Exosomal RNA > Exosomal RNA of breast milk
Non-coding RNAs > Small non-coding RNA > Micro RNA

[Genes in model organisms]
Homo sapiens (human): MIR24-1, MIR24-2
Mus musculus (house mouse): Mir24-1, Mir24-2
Rattus norvegicus (rat): Mir24-1, Mir24-2
Danio rerio (zebrafish): mir24-2, mir24-3, mir24-1, dre-mir-24-4

[References]
Robertson S et al. MicroRNA-24 is a novel regulator of aldosterone and cortisol production in the human adrenal cortex. Hypertension 62:572-8 (2013) PMID:23836801
